Organism: Schizosaccharomyces pombe (strain 972 / ATCC 24843) (Fission yeast)

Sub-pathway: 2-amino-4-hydroxy-6-hydroxymethyl-7,8-dihydropteridine diphosphate from 7,8-dihydroneopterin triphosphate
Step 3 of 4: Folic acid synthesis protein fol1, gene fol1, UniProt Q4LB35, EC 4.1.2.25, 2.7.6.3, 2.5.1.15
  7,8-dihydroneopterin = 6-hydroxymethyl-7,8-dihydropterin + glycolaldehyde [RHEA:10540]
  6-hydroxymethyl-7,8-dihydropterin + ATP = (7,8-dihydropterin-6-yl)methyl diphosphate + AMP + H(+) [RHEA:11412]
  (7,8-dihydropterin-6-yl)methyl diphosphate + 4-aminobenzoate = 7,8-dihydropteroate + diphosphate [RHEA:19949]
  Cofactors: Mg(2+)
  Location: Cytoplasm
  Function: Catalyzes three sequential steps of tetrahydrofolate biosynthesis.
Step 4 of 4: Folic acid synthesis protein fol1, gene fol1, UniProt Q4LB35, EC 4.1.2.25, 2.7.6.3, 2.5.1.15
  7,8-dihydroneopterin = 6-hydroxymethyl-7,8-dihydropterin + glycolaldehyde [RHEA:10540]
  6-hydroxymethyl-7,8-dihydropterin + ATP = (7,8-dihydropterin-6-yl)methyl diphosphate + AMP + H(+) [RHEA:11412]
  (7,8-dihydropterin-6-yl)methyl diphosphate + 4-aminobenzoate = 7,8-dihydropteroate + diphosphate [RHEA:19949]
  Cofactors: Mg(2+)
  Location: Cytoplasm

Sub-pathway: 4-aminobenzoate from chorismate
Step 1 of 2: Putative aminodeoxychorismate synthase, gene SPBP8B7.29, UniProt O94277, EC 2.6.1.85
  chorismate + L-glutamine = 4-amino-4-deoxychorismate + L-glutamate [RHEA:11672]
  Location: Cytoplasm. Nucleus
Step 2 of 2: Putative aminodeoxychorismate lyase, gene SPBC19G7.02, UniProt O42951, EC 4.1.3.38
  4-amino-4-deoxychorismate = 4-aminobenzoate + pyruvate + H(+) [RHEA:16201]
  Cofactors: pyridoxal 5'-phosphate
  Location: Cytoplasm. Nucleus
  Function: Converts 4-amino-4-deoxychorismate into 4-aminobenzoate (PABA) and pyruvate.

Sub-pathway: 7,8-dihydrofolate from 2-amino-4-hydroxy-6-hydroxymethyl-7,8-dihydropteridine diphosphate and 4-aminobenzoate
Step 1 of 2: Folic acid synthesis protein fol1, gene fol1, UniProt Q4LB35, EC 4.1.2.25, 2.7.6.3, 2.5.1.15
  7,8-dihydroneopterin = 6-hydroxymethyl-7,8-dihydropterin + glycolaldehyde [RHEA:10540]
  6-hydroxymethyl-7,8-dihydropterin + ATP = (7,8-dihydropterin-6-yl)methyl diphosphate + AMP + H(+) [RHEA:11412]
  (7,8-dihydropterin-6-yl)methyl diphosphate + 4-aminobenzoate = 7,8-dihydropteroate + diphosphate [RHEA:19949]
  Cofactors: Mg(2+)
  Location: Cytoplasm

Sub-pathway: 5,6,7,8-tetrahydrofolate from 7,8-dihydrofolate
Step 1 of 1: Dihydrofolate reductase, gene dfr1, UniProt P36591, EC 1.5.1.3
  (6S)-5,6,7,8-tetrahydrofolate + NADP(+) = 7,8-dihydrofolate + NADPH + H(+) [RHEA:15009]

Pathway: tetrahydrofolate biosynthesis (cofactor biosynthesis) in Schizosaccharomyces pombe (strain 972 / ATCC 24843) (Fission yeast).
